# DVU0030 regulon

Organism: Desulfovibrio magneticus RS-1
Source: RegPrecise 3
Regulator type: Transcription factor
Size: 1 genes in 1 operons
Method: comparative genomics reconstruction; positions are relative to the first gene's start codon

Regulated operons:
- DMR_35550. Site: CCATCACAGACACAGTTTTCA at -71 (score 4.7). Genes: DMR_35550: transcriptional regulator, GntR family.

Biological process: Amino acid transport
Regulator family: GntR/MocR
Regulator locus tag: DMR_35550
Regulog: DVU0030 - Desulfovibrionales
